Reaction catalysed:
- 2-oxoglutarate + O2 + 2 H(+) = ethene + 3 CO2 + H2O
Rhea reactions: 2-oxoglutarate + O2 + 2 H(+) = ethene + 3 CO2 + H2O (RHEA:31523)
Cofactors recorded on its proteins: Fe(2+) (6)
Pathways recorded on its proteins:
- Alkene biosynthesis; ethylene biosynthesis via 2-oxoglutarate (6)

Swiss-Prot proteins (6 in 6 organisms):
- Pseudomonas amygdali pv. sesami (Pseudomonas syringae pv. sesami): efe (Q9Z377)
- Pseudomonas cannabina: efe (Q7BS31)
- Pseudomonas savastanoi pv. glycinea (Pseudomonas syringae pv. glycinea): efe (Q7BS32)
- Pseudomonas savastanoi pv. phaseolicola (Pseudomonas syringae pv. phaseolicola): efe (P32021)
- Pseudomonas syringae pv. pisi: efe (Q9Z3T0)
- Ralstonia nicotianae (strain ATCC BAA-1114 / GMI1000) (Ralstonia solanacearum): efe (Q8XPV7)

This is EC 1.13.12.19, 2-oxoglutarate dioxygenase (ethylene-forming).
Other names: ethylene-forming enzyme
Class: Oxidoreductases (EC 1.-.-.-) > Acting on single donors with incorporation of molecular oxygen (oxygenases). The oxygen incorporated need not be derived from O2 (EC 1.13.-.-) > With incorporation of one atom of oxygen (internal monooxygenases or internal mixed function oxidases) (EC 1.13.12.-)
Comments:
- This is one of two simultaneous reactions catalyzed by the enzyme, which is responsible for ethylene production in bacteria of the Pseudomonas syringae group.
- In the other reaction (EC 1.14.11.34) the enzyme catalyzes the mono-oxygenation of both 2-oxoglutarate and L-arginine, forming succinate, carbon dioxide and L-hydroxyarginine, which is subsequently cleaved into guanidine and (S)-1-pyrroline-5-carboxylate.
- The enzymes catalyze two cycles of the ethylene-forming reaction for each cycle of the succinate-forming reaction, so that the stoichiometry of the products ethylene and succinate is 2:1.
